Candidate Homo sapiens genes, from OCR of the figure and alias matching: DAO, BDNF, MPI, RAF1, FLNA, FAT2, TRAF2, FAS, DAXX, MAX, CD14, 100187907, NLK
Candidate Mus musculus genes, from OCR of the figure and alias matching: Dao, Bdnf, Mpi, Raf1, tp, Flna, Fat2, Traf2, Fasl, Fas, Daxx, Max, Cd14, Nlk

Caption: Pathway analysis of upregulated genes indicated an enrichment within the MAPK signaling pathway. The relevant genes from each timepoint were mapped onto an adapted version of the Kyoto Encyclopedia of Genes and Genomes (KEGG) MAPK pathway. Signaling cascades associated with classical ERK1/2, JNK, and p38 signaling are indicated. A Venn diagram (inset) indicates the proportions of MAPK-associated genes that were upregulated at each timepoint.
Paper: Profiling status epilepticus-induced changes in hippocampal RNA expression using high-throughput RNA sequencing. Katelin F. Hansen, et al. Sci Rep. 2014;4:6930. PMC4894418, F5
Pathway figure: Profiling status epilepticus-induced changes in hippocampal RNA expression using high-throughput RNA sequencing
